Characterised fungal biosynthetic genes: herqueinone (FunBGCs)

Organism: Penicillium herquei NRRL 1040

Genes, in cluster order
- phnC (AMP46753.1): methyltransferase PhnC

References: PMID 26978228